A human signalling or metabolic network element (an asterisk marks a variant)

Definition
Selpercatinib,Pralsetinib -| RET*

Steps
Step 1: Selpercatinib,Pralsetinib ((Selpercatinib (JAN/USAN/INN), Pralsetinib (USAN/INN))) inhibits RET*.

Variants
- 5979v1  RET fusion

Perturbants
- D11713  Selpercatinib
- D11712  Pralsetinib

Genes
- RET; ret proto-oncogene (GeneID 5979)

The network described above: Tyrosine kinase inhibitor to RET fusion
KEGG network element N10025, Homo sapiens
Type: Drug target
